SMC5-SMC6 SUMO ligase complex, EID3 variant
Organism: Homo sapiens
Complex Portal accession: CPX-5992
Also called: Resolvin complex

SUMO ligase complex with a role in homologous recombination (HR) and replication. Required for chromosome segregation at repetitive sequences. Localizes to repetitive elements such as the rDNA and telomeres where is is thought to promote and resolve HR-dependent intermediates using ATP hydrolysis to symmetrically reel DNA into loops. The complex may promote sister chromatid homologous recombination by recruiting the SMC1-SMC3 cohesin complex (CPX-5989 and CPX-5991) to double-strand breaks. Mutations within its subunits might result in chromosome breakage syndrome. The EID3 variant complex appears to be largely present in the testis.

Properties: NSMCE1 and NSMCE3 bind to EID3 to form a heterotrimer, which in turn interacts with the ATPase head domain generated by the N- and C-termini of SMC5 and SMC6. NSE3 is a MAGE (melanoma-associated antigen gene) domain containing protein that is important for loading the complex onto chromatin.

Gene Ontology: chromatin looping (GO:0140588); protein sumoylation (GO:0016925); double-strand break repair via homologous recombination (GO:0000724); chromosome, telomeric region (GO:0000781); regulation of telomere maintenance (GO:0032204); SUMO transferase activity (GO:0019789); Smc5-Smc6 complex (GO:0030915)

Components:
- SLF2 (SMC5-SMC6 complex localization factor protein 2, UniProt Q8IX21)
- SMC5 (Structural maintenance of chromosomes protein 5, UniProt Q8IY18)
- EID3 (EP300-interacting inhibitor of differentiation 3, UniProt Q8N140)
- NSMCE1 (Non-structural maintenance of chromosomes element 1 homolog, UniProt Q8WV22)
- NSMCE2 (E3 SUMO-protein ligase NSE2, UniProt Q96MF7)
- NSMCE3 (Non-structural maintenance of chromosomes element 3 homolog, UniProt Q96MG7)
- SMC6 (Structural maintenance of chromosomes protein 6, UniProt Q96SB8)
- SLF1 (SMC5-SMC6 complex localization factor protein 1, UniProt Q9BQI6)

Disease: lung disease, immunodeficiency, and chromosome breakage syndrome [MONDO:0014984]: chromosome breakage syndrome associated with severe lung disease in early childhood.
EC: 2.3.2.27
PDB structures: 7T5P
EMDB maps: EMD-25706
Evidence: biological system reconstruction evidence based on inference from background scientific knowledge used in manual assertion (ECO:0005547)
References: PMID 32389690, PMID 27427983